Aerobic glycerol and G3P metabolism in E
Regulation of Uptake and Processing of the Quorum-Sensing Autoinducer AI-2 in Escherichia coli. Karina B. Xavier, et al. J Bacteriol. 2005 Jan;187(1):238-248. PMC538819, F6

Aerobic glycerol and G3P metabolism in E. coli. Glycerol enters the cytoplasm through the glycerol facilitator (GlpF) and can be phosphorylated to G3P by the glycerol kinase (GlpK). In the presence of oxygen, G3P is oxidized by the G3P dehydrogenase (GlpD) to DHAP, which is further metabolized through the glycolytic pathway. Intracellular glycerol can also be oxidized to DHA by GldA. DHA is converted to DHAP by the DHA kinase (DhaK), which uses DhaM as a phosphoryl donor protein. G3P is required for phospholipid biosynthesis, and in the absence of extracellular glycerol, intracellular G3P is formed from DHAP by the G3P synthase (GpsA). In a glpD mutant G3P accumulates due to conversion of glycerol to G3P by GlpK. Intracellular G3P accumulation prevents cAMP formation by inhibiting the stimulation of adenylate cyclase via phospho-EIIAGlc (). As a consequence, cAMP-CAP activation of the lsr operon is inhibited significantly. G3P accumulation also inhibits GpsA by a negative feedback mechanism, which leads to DHAP accumulation. We hypothesize that DHAP represses the lsr operon by a mechanism independent of cAMP-CAP that involves LsrR, the repressor of the lsr operon. The solid lines indicate enzymatic reactions, the dashed lines indicate regulatory interactions, and the dotted lines indicate the newly proposed regulatory interaction resulting from this work. FAD, flavin adenine dinucleotide; FADH2, reduced flavin adenine dinucleotide.
